Organism: Pseudomonas aeruginosa PAO1
Source: PAMDB

Proteins:
NADPH-dependent 7-cyano-7-deazaguanine reductase (queF, PA2806); Queuine tRNA-ribosyltransferase (tgt, PA3823); S-adenosylmethionine:tRNA ribosyltransferase-isomerase (queA, PA3824)

Metabolites:
Adenosine diphosphate; Phosphate; Queuine; Water; NADP; NADPH; Triphosphate; Ammonium; Adenine; Hydrogen Ion; Adenosine triphosphate; L-Methionine; 7-Aminomethyl-7-carbaguanine; Acetaldehyde; Guanine; Formic acid; S-Adenosylmethionine; Guanosine triphosphate

Pathway: preQ0 metabolism